nitroarene dioxygenase
Rhea reaction RHEA:57804

Enzyme classification: EC 1.14.12.23, nitroarene dioxygenase
Equation: 1-chloro-3-nitrobenzene + NADH + O2 = 4-chlorocatechol + nitrite + NAD(+)
Left side:
- 1-chloro-3-nitrobenzene: CHEBI:82420; formula C6H4ClNO2, charge 0; SMILES O=[N+]([O-])c1cccc(Cl)c1
- NADH [NADH(2−)]: CHEBI:57945; formula C21H27N7O14P2, charge -2; SMILES NC(=O)C1=CN([C@@H]2O[C@H](COP(=O)([O-])OP(=O)([O-])OC[C@H]3O[C@@H](n4cnc5c(N)ncnc54)[C@H](O)[C@@H]3O)[C@@H](O)[C@H]2O)C=CC1
- O2 [dioxygen]: CHEBI:15379; formula O2, charge 0; SMILES O=O
Right side:
- 4-chlorocatechol: CHEBI:27772; formula C6H5ClO2, charge 0; SMILES Oc1ccc(Cl)cc1O
- nitrite: CHEBI:16301; formula NO2, charge -1; SMILES O=N[O-]
- NAD(+) [NAD(1−)]: CHEBI:57540; formula C21H26N7O14P2, charge -1; SMILES NC(=O)c1ccc[n+]([C@@H]2O[C@H](COP(=O)([O-])OP(=O)([O-])OC[C@H]3O[C@@H](n4cnc5c(N)ncnc54)[C@H](O)[C@@H]3O)[C@@H](O)[C@H]2O)c1
Reaction SMILES (left to right): O=[N+]([O-])C1=CC=CC(Cl)=C1.NC(=O)C1=CN([C@@H]2O[C@H](COP(=O)([O-])OP(=O)([O-])OC[C@H]3O[C@@H](N4C=NC5=C4N=CN=C5N)[C@H](O)[C@@H]3O)[C@@H](O)[C@H]2O)C=CC1.O=O>>OC1=CC=C(Cl)C=C1O.O=N[O-].NC(=O)C1=CC=C[N+]([C@@H]2O[C@H](COP(=O)([O-])OP(=O)([O-])OC[C@H]3O[C@@H](N4C=NC5=C4N=CN=C5N)[C@H](O)[C@@H]3O)[C@@H](O)[C@H]2O)=C1
Status: approved, chemically balanced.
Cross-references: MetaCyc RXN-16795

Literature: PMID:11823201
